Organism: Pseudomonas aeruginosa PAO1
Location: Cytoplasmic
General function: cellular amino acid metabolic process, methionine biosynthetic process, homocysteine biosynthetic process
Specific function: catalytic activity, pyridoxal phosphate binding

Gene Ontology:
Function: catalytic activity; pyridoxal phosphate binding
Process: cellular amino acid metabolic process; methionine biosynthetic process; homocysteine biosynthetic process

Protein: o-succinylhomoserine sulfhydrylase (metZ, PA3107)